schilling1 (SBML model, repository ICB-DCM/solverstudy)

Organism: Mus musculus

Compartments: cell (size 1) FMA:83517, GO:0005623

Species
- Delay01_mSHP1: initial 0; UniProt P29351 Ptpn6
- Delay02_mSHP1: initial 0; UniProt P29351 Ptpn6
- Delay03_mSHP1: initial 0; UniProt P29351 Ptpn6
- Delay04_mSHP1: initial 0; UniProt P29351 Ptpn6
- Delay05_mSHP1: initial 0; UniProt P29351 Ptpn6
- Delay06_mSHP1: initial 0; UniProt P29351 Ptpn6
- Delay07_mSHP1: initial 0; UniProt P29351 Ptpn6
- Delay08_mSHP1: initial 0; UniProt P29351 Ptpn6
- ERK1: initial 7; UniProt Q63844 Mapk3
- ERK2: initial 21; UniProt P63085 Mapk1
- Epo: initial 50; GO:0005128; UniProt P07321 Epo
- EpoR: initial 1; UniProt P14753 Epor
- JAK2: initial 2; UniProt Q62120 Jak2
- MEK1: initial 24; UniProt P31938 Map2k1
- MEK2: initial 11; UniProt Q63932 Map2k2
- Raf: initial 3.7719; UniProt Q99N57 Raf1
- SHP1: initial 10.7991; UniProt P29351 Ptpn6; InterPro IPR000387
- SOS: initial 2.5101; UniProt Q62245 Sos1
- actSHP1: initial 0; GO:0004725; UniProt P29351 Ptpn6
- mSHP1: initial 0; GO:0019897; UniProt P29351 Ptpn6
- mSOS: initial 0; GO:0005085; GO:0019897; UniProt Q62245 Sos1
- pERK1: initial 0; KEGG C00562; UniProt Q63844 Mapk3
- pERK2: initial 0; UniProt P63085 Mapk1; KEGG C00562
- pEpoR: initial 0; UniProt P14753 Epor; KEGG C00562
- pJAK2: initial 0; UniProt Q62120 Jak2; GO:0004713; Reactome REACT_24029; KEGG C00562
- pMEK1: initial 0; UniProt P31938 Map2k1; KEGG C00562
- pMEK2: initial 0; UniProt Q63932 Map2k2; KEGG C00562
- pRaf: initial 0; GO:0004709; Reactome REACT_3158; KEGG C00562; UniProt Q99N57 Raf1
- pSOS: initial 0; KEGG C00562; UniProt Q62245 Sos1
- ppERK1: initial 0; UniProt Q63844 Mapk3; GO:0004707; KEGG C00562
- ppERK2: initial 0; KEGG C00562; GO:0004707; UniProt P63085 Mapk1
- ppMEK1: initial 0; UniProt P31938 Map2k1; KEGG C00562; GO:0004709
- ppMEK2: initial 0; GO:0004709; UniProt Q63932 Map2k2; KEGG C00562

Reactions
1. reaction_1 (phosphorylation): JAK2 => pJAK2
   essential activator: Epo
   rate = JAK2_phosphorylation_by_Epo * JAK2 * Epo * cell
   Reactome REACT_23935.1, GO:0004715, GO:0010535, EC 2.7.10.2
2. reaction_10: Delay06_mSHP1 => Delay07_mSHP1
   rate = SHP1_delay * Delay06_mSHP1 * cell
3. reaction_11: Delay07_mSHP1 => Delay08_mSHP1
   rate = SHP1_delay * Delay07_mSHP1 * cell
4. reaction_12: Delay08_mSHP1 => actSHP1
   rate = SHP1_delay * Delay08_mSHP1 * cell
5. reaction_13: actSHP1 => SHP1
   rate = actSHP1_deactivation * actSHP1 * cell
6. reaction_14 (dephosphorylation): pEpoR => EpoR
   catalytic activator: actSHP1
   rate = pEpoR_dephosphorylation_by_actSHP1 * pEpoR * actSHP1 * cell
   GO:0004725, EC 3.1.3.48
7. reaction_15 (dephosphorylation): pJAK2 => JAK2
   catalytic activator: actSHP1
   rate = pJAK2_dephosphorylation_by_actSHP1 * pJAK2 * actSHP1 * cell
   EC 3.1.3.48, GO:0004725
8. reaction_16 (non-covalent binding): SOS => mSOS
   essential activator: pEpoR
   rate = SOS_recruitment_by_pEpoR * SOS * pEpoR * cell
   GO:0006461
9. reaction_17 (dissociation): mSOS => SOS
   rate = mSOS_release_from_membrane * mSOS * cell
10. reaction_18 (phosphorylation): Raf => pRaf
   essential activator: mSOS
   rate = mSOS_induced_Raf_phosphorylation * Raf * mSOS * cell
   GO:0000185, GO:0006468
11. reaction_19 (dephosphorylation): pRaf => Raf
   rate = pRaf_dephosphorylation * pRaf * cell
   GO:0051390, GO:0006470
12. reaction_2 (phosphorylation): EpoR => pEpoR
   catalytic activator: pJAK2
   rate = EpoR_phosphorylation_by_pJAK2 * EpoR * pJAK2 * cell
   EC 2.7.10.2, GO:0004715
13. reaction_20 (phosphorylation): MEK2 => pMEK2
   catalytic activator: pRaf
   rate = First_MEK2_phosphorylation_by_pRaf * MEK2 * pRaf * cell
   EC 2.7.11.25, GO:0004709, Reactome REACT_1727.5
14. reaction_21 (phosphorylation): MEK1 => pMEK1
   catalytic activator: pRaf
   rate = First_MEK1_phosphorylation_by_pRaf * MEK1 * pRaf * cell
   GO:0004709, EC 2.7.11.25, Reactome REACT_545.5
15. reaction_22 (phosphorylation): pMEK2 => ppMEK2
   catalytic activator: pRaf
   rate = Second_MEK2_phosphorylation_by_pRaf * pMEK2 * pRaf * cell
   EC 2.7.11.25, GO:0000186, Reactome REACT_1727.5
16. reaction_23 (phosphorylation): pMEK1 => ppMEK1
   catalytic activator: pRaf
   rate = Second_MEK1_phosphorylation_by_pRaf * pMEK1 * pRaf * cell
   EC 2.7.11.25, GO:0000186, Reactome REACT_545.5
17. reaction_24 (dephosphorylation): ppMEK2 => pMEK2
   rate = First_MEK_dephosphorylation * ppMEK2 * cell
   GO:0051389, GO:0006470
18. reaction_25 (dephosphorylation): ppMEK1 => pMEK1
   rate = First_MEK_dephosphorylation * ppMEK1 * cell
   GO:0051389, GO:0006470
19. reaction_26 (dephosphorylation): pMEK2 => MEK2
   rate = Second_MEK_dephosphorylation * pMEK2 * cell
   GO:0006470
20. reaction_27 (dephosphorylation): pMEK1 => MEK1
   rate = Second_MEK_dephosphorylation * pMEK1 * cell
   GO:0006470
21. reaction_28 (phosphorylation): ERK1 => pERK1
   catalytic activator: ppMEK2
   rate = First_ERK1_phosphorylation_by_ppMEK * ERK1 * ppMEK2 * cell
   GO:0004708, EC 2.7.12.2, Reactome REACT_136.4
22. reaction_29 (phosphorylation): ERK2 => pERK2
   catalytic activator: ppMEK2
   rate = First_ERK2_phosphorylation_by_ppMEK * ERK2 * ppMEK2 * cell
   EC 2.7.12.2, GO:0004708
23. reaction_3 (non-covalent binding): SHP1 => mSHP1
   modifier: pEpoR (raises the rate)
   rate = SHP1_activation_by_pEpoR * SHP1 * pEpoR * cell
   GO:0051668, GO:0006461
24. reaction_30 (phosphorylation): ERK1 => pERK1
   catalytic activator: ppMEK1
   rate = First_ERK1_phosphorylation_by_ppMEK * ERK1 * ppMEK1 * cell
   GO:0004708, EC 2.7.12.2, Reactome REACT_136.4
25. reaction_31 (phosphorylation): ERK2 => pERK2
   catalytic activator: ppMEK1
   rate = First_ERK2_phosphorylation_by_ppMEK * ERK2 * ppMEK1 * cell
   EC 2.7.12.2, GO:0004708
26. reaction_32 (phosphorylation): pERK1 => ppERK1
   catalytic activator: ppMEK2
   rate = Second_ERK1_phosphorylation_by_ppMEK * pERK1 * ppMEK2 * cell
   GO:0000187, GO:0004708, EC 2.7.12.2, Reactome REACT_136.4
27. reaction_33 (phosphorylation): pERK2 => ppERK2
   catalytic activator: ppMEK2
   rate = Second_ERK2_phosphorylation_by_ppMEK * pERK2 * ppMEK2 * cell
   GO:0000187, EC 2.7.12.2, GO:0004708
28. reaction_34 (phosphorylation): pERK1 => ppERK1
   catalytic activator: ppMEK1
   rate = Second_ERK1_phosphorylation_by_ppMEK * pERK1 * ppMEK1 * cell
   GO:0000187, GO:0004708, EC 2.7.12.2, Reactome REACT_136.4
29. reaction_35 (phosphorylation): pERK2 => ppERK2
   catalytic activator: ppMEK1
   rate = Second_ERK2_phosphorylation_by_ppMEK * pERK2 * ppMEK1 * cell
   GO:0000187, EC 2.7.12.2, GO:0004708
30. reaction_36 (phosphorylation): ppERK1 => pERK1
   rate = First_ERK_dephosphorylation * ppERK1 * cell
   GO:0017017, GO:0000188, GO:0006470, Reactome REACT_12439.1
31. reaction_37 (phosphorylation): ppERK2 => pERK2
   rate = First_ERK_dephosphorylation * ppERK2 * cell
   GO:0017017, Reactome REACT_12439.1, GO:0006470, GO:0000188
32. reaction_38 (phosphorylation): pERK1 => ERK1
   rate = Second_ERK_dephosphorylation * pERK1 * cell
   GO:0017017, Reactome REACT_12439.1, GO:0006470
33. reaction_39 (phosphorylation): pERK2 => ERK2
   rate = Second_ERK_dephosphorylation * pERK2 * cell
   GO:0006470, Reactome REACT_12439.1, GO:0017017
34. reaction_4: mSHP1 => Delay01_mSHP1
   rate = SHP1_delay * mSHP1 * cell
35. reaction_40 (phosphorylation): mSOS => pSOS
   catalytic activator: ppERK1
   rate = ppERK_neg_feedback_on_mSOS * mSOS * ppERK1 * cell
   Reactome REACT_1420.5, GO:0006468, EC 2.7.11.24, GO:0004707
36. reaction_41 (phosphorylation): mSOS => pSOS
   catalytic activator: ppERK2
   rate = ppERK_neg_feedback_on_mSOS * mSOS * ppERK2 * cell
   Reactome REACT_1420.5, GO:0006468, EC 2.7.11.24, GO:0004707
37. reaction_42 (dephosphorylation): pSOS => SOS
   rate = pSOS_dephosphorylation * pSOS * cell
   GO:0006470
38. reaction_5: Delay01_mSHP1 => Delay02_mSHP1
   rate = SHP1_delay * Delay01_mSHP1 * cell
39. reaction_6: Delay02_mSHP1 => Delay03_mSHP1
   rate = SHP1_delay * Delay02_mSHP1 * cell
40. reaction_7: Delay03_mSHP1 => Delay04_mSHP1
   rate = SHP1_delay * Delay03_mSHP1 * cell
41. reaction_8: Delay04_mSHP1 => Delay05_mSHP1
   rate = SHP1_delay * Delay04_mSHP1 * cell
42. reaction_9: Delay05_mSHP1 => Delay06_mSHP1
   rate = SHP1_delay * Delay05_mSHP1 * cell

Rules and equations
- rescaled_mSOS = scale_SOS * mSOS
- rescaled_SOS = scale_SOS * SOS
- rescaled_pSOS = scale_SOS * pSOS
- rescaled_ppMEK2 = scale_ppMEK * ppMEK2
- rescaled_ppMEK1 = scale_ppMEK * ppMEK1
- rescaled_ppERK2 = scale_ppERK * ppERK2
- rescaled_ppERK1 = scale_ppERK * ppERK1
- rescaled_pJAK2 = scale_pJAK2 * pJAK2
- rescaled_pEpoR = scale_pEpoR * pEpoR

Parameters
EpoR_phosphorylation_by_pJAK2 = 3.15714; First_ERK1_phosphorylation_by_ppMEK = 2.4927; First_ERK2_phosphorylation_by_ppMEK = 2.44361; First_ERK_dephosphorylation = 39.0886; First_MEK1_phosphorylation_by_pRaf = 0.687193; First_MEK2_phosphorylation_by_pRaf = 3.11919; First_MEK_dephosphorylation = 0.130937; JAK2_phosphorylation_by_Epo = 0.0122149; SHP1_activation_by_pEpoR = 0.408408; SHP1_delay = 0.408408; SOS_recruitment_by_pEpoR = 0.10271; Second_ERK1_phosphorylation_by_ppMEK = 59.5251
Second_ERK2_phosphorylation_by_ppMEK = 53.0816; Second_ERK_dephosphorylation = 3.00453; Second_MEK1_phosphorylation_by_pRaf = 667.957; Second_MEK2_phosphorylation_by_pRaf = 215.158; Second_MEK_dephosphorylation = 0.0732724; actSHP1_deactivation = 0.0248773; mSOS_induced_Raf_phosphorylation = 0.144515; mSOS_release_from_membrane = 15.5956; pEpoR_dephosphorylation_by_actSHP1 = 1.19995; pJAK2_dephosphorylation_by_actSHP1 = 0.368384; pRaf_dephosphorylation = 0.374228; pSOS_dephosphorylation = 0.124944
ppERK_neg_feedback_on_mSOS = 5122.68; scale_SOS = 1.10228; scale_pEpoR = 0.493312; scale_pJAK2 = 0.21008; scale_ppERK = 13.5981; scale_ppMEK = 40.5364